Hearing Loss, Extreme
Organism: Homo sapiens
Source: DisGeNet, disease

Members (18):
1. AK2, BDNF, CACNA1D, CLDN14, ESPN, GJB2, GJB3, JAG1, MITF, OTOF, PAX3, PCDH15, PJVK, POLD1, SERAC1, SLC26A5, SMAD4, TMTC2